Reaction: ATP + PHOR-MONOMER = ADP + PHOSPHO-PHOR
Not balanced or not checked.

The same reaction in each source database:
- ModelSEED: ATP + PHOR-MONOMER = ADP + PHOSPHO-PHOR

Names: PHOR-RXN.c

Source identifiers: ModelSEED rxn28066
MetaNetX MNXR178186
